(9E)-dodecenoyl-CoA (cpd33461) in ModelSEED biochemistry

formula C33H52N7O17P3S, charge -4, mass 943.792; SMILES CC/C=C/CCCCCCCC(=O)SCCNC(=O)CCNC(=O)[C@H](O)C(C)(C)COP(=O)([O-])OP(=O)([O-])OC[C@H]1O[C@@H](n2cnc3c(N)ncnc32)[C@H](O)[C@@H]1OP(=O)([O-])[O-]; InChIKey FVRRPFUVBKXGLI-SGQFHKIYSA-J

MetaCyc CPD-17795

Formed in:
- O2 + 2 H+ + Lauroyl-CoA + 2 FERROCYTOCHROME-B5 <=> 2 H2O + 2 FERRICYTOCHROME-B5 + (9E)-dodecenoyl-CoA (rxn45216)
Consumed in:
- O2 + 2 H+ + 2 FERROCYTOCHROME-B5 + (9E)-dodecenoyl-CoA <=> 2 H2O + 2 FERRICYTOCHROME-B5 + (8E,10E)-dodeca-8,10-dienoyl-CoA (rxn41634)